Category: CD4+ cells
Organism: Homo sapiens
Source: UniProt tissue, tissue

Members (7):
CCR5, CCRL2, NKG7, RAET1L, TMIGD2, VIPR1, ZFAT